Target: ANXA2
Organism: Homo sapiens
Identifier: P07355
Protein name: Annexin A2

Regulation collected from pathway and interaction resources:
1. SRC (Proto-oncogene tyrosine-protein kinase Src) activates ANXA2 [BEL-Large-Corpus, HPRD, PhosphoPoint, PhosphoSite, REACH, RLIMS-P, SIGNOR, SPIKE, Sparser, dbPTM, iPTMnet, phosphoELM; PMID 11106497, 2143014, 2415974, 2456953, 88296872, 15212693, 15302870, 20607799, 21237296, 21572519, 23594883, 23691485, 24239898, 24727000, 25303710, 25574848, 26644180, 26716413, 27385217, 27821486, 30081903, 32824910, 16189514, 17287340, 17389395, 18083107]
2. PRKCA (Protein kinase C alpha type) acts on ANXA2 [BEL-Large-Corpus, HPRD, HPRD-phos, NetworKIN, PhosphoPoint, PhosphoSite, SIGNOR, iPTMnet, phosphoELM; PMID 18578522, 18669648, 20068231, 20166139, 2946940, 17570479, 2174397, 91065537, 11106498, 12962548, 18412141, 20597553, 21115493, 23757730, 15212693]
3. IGF1R (Insulin-like growth factor 1 receptor) acts on ANXA2 [PhosphoSite, RLIMS-P, Sparser; PMID 15302870, 23555942, 26272794, 26716413, 27821486, 28470457, 30081903, 30738042, 31113450, 32615410]
4. MAP3K4 (Mitogen-activated protein kinase kinase kinase 4) acts on ANXA2 [HPRD, PhosphoPoint, SPIKE; PMID 15881658, 15601262]
5. PRKCB (Protein kinase C beta type) acts on ANXA2 [HPRD, HPRD-phos, PhosphoPoint, PhosphoSite, SIGNOR, iPTMnet, phosphoELM; PMID 20068231, 8898866]
6. CBLL1 (E3 ubiquitin-protein ligase Hakai) inhibits ANXA2 [SIGNOR; PMID 31952268]
7. LGALS3 (Galectin-3) acts on ANXA2 [Cellinker; PMID 26438086]
8. UBAP2 (Ubiquitin-associated protein 2) inhibits ANXA2 [SIGNOR; PMID 27121050]
9. YES1 (Tyrosine-protein kinase Yes) activates ANXA2 [PhosphoSite, REACH, SIGNOR, Sparser; PMID 33941853]
10. Signalling regulators without a cited paper, each inhibits ANXA2: ANXA5 [Wang]
11. Signalling regulators without a cited paper, each acts on ANXA2: ATM [SPIKE]; PRKCD, PRKCE, PRKCG [HPRD, PhosphoSite, phosphoELM]
12. Signalling regulators without a cited paper, each activates ANXA2: BMX, PRKCZ, SCYL2 [PhosphoNetworks, Wang]; F3, FGFR1, HLF, HTRA2, IFNG, PTK2B [Wang]
13. AR (Androgen receptor) regulates transcription of ANXA2 [HTRIdb; PMID 20610535]
14. FOXP3 (Forkhead box protein P3) regulates transcription of ANXA2 [HTRIdb; PMID 20554955]
15. hsa-miR-1-3p targets the mRNA of ANXA2 [miRTarBase; PMID 24310399]
16. hsa-miR-101-3p targets the mRNA of ANXA2 [miRTarBase; PMID 32531042]
17. hsa-miR-126 targets the mRNA of ANXA2 [miRTarBase; PMID 33842542]
18. hsa-miR-133a-3p targets the mRNA of ANXA2 [miRTarBase; PMID 24715690]
19. hsa-miR-155-5p targets the mRNA of ANXA2 [miRTarBase; PMID 24604078]
20. hsa-miR-206 targets the mRNA of ANXA2 [miRTarBase; PMID 25500542]
21. hsa-miR-342-3p targets the mRNA of ANXA2 [miRTarBase; PMID 34055578]
22. Phosphorylation at Ser2 by PRKCB [HPRD, KEA, SIGNOR; PMID 20068231, 8898866]
23. Phosphorylation at Ser12 by PRKCA [PhosphoSite]
24. Phosphorylation at Ser20 by PRKCB [HPRD, KEA; PMID 20068231, 8898866]
25. Phosphorylation at Tyr24 by SRC [BEL-Large-Corpus, KEA, PhosphoSite, REACH, RLIMS-P, SIGNOR, Sparser, dbPTM, phosphoELM; PMID 2143014, 2415974, 2456953, 88296872, 15212693, 15302870, 20607799, 21237296, 21572519, 23594883, 23691485, 24239898, 24727000, 25303710, 25574848, 26644180, 26716413, 27385217, 27821486, 30081903, 32824910, 17287340, 17389395, 18083107]; YES1 [PhosphoSite, REACH, SIGNOR, Sparser; PMID 33941853]; IGF1R [PhosphoSite, Sparser; PMID 27821486]
26. Phosphorylation at Ser26 by PRKCA [BEL-Large-Corpus, HPRD, KEA, PhosphoSite, SIGNOR, phosphoELM; PMID 18578522, 18669648, 20068231, 20166139, 2946940, 2174397, 91065537, 15212693]; PRKCB [PhosphoSite]
27. Phosphorylation at Ser30 by PRKCA [HPRD, PhosphoSite, phosphoELM]
28. Phosphorylation at Tyr42 by SRC [HPRD, KEA, PhosphoSite, phosphoELM; PMID 2456953, 88296872]
29. Phosphorylation at Ser44 by PRKCA [HPRD, KEA, PhosphoSite, phosphoELM; PMID 18578522, 18669648, 20068231, 20166139, 2946940, 91065537]; PRKCB [HPRD, PhosphoSite, phosphoELM]; PRKCG [HPRD, PhosphoSite, phosphoELM]; PRKCD [HPRD, PhosphoSite, phosphoELM]; PRKCE [HPRD, PhosphoSite, phosphoELM]
30. Binding partners, no direction known: ANXA2 [HINT, IntAct; PMID 26812398, 28669632, 36124719, 18799458]; CEACAM1 [HPRD, SPIKE; PMID 14522961, 16189514]; CTSB [HPRD, SPIKE; PMID 10777578, 16189514]; GRB2 [HPRD, SPIKE; PMID 7510700, 16189514]; LGALS13 [HPRD, InnateDB; PMID 15009185]; LYPLA1 [HPRD, SPIKE; PMID 1531641, 16189514]; MLH1 [IntAct, Lit-BM-17; PMID 20706999]; PCNA [HINT, Lit-BM-17, SPIKE; PMID 20849852, 12171929, 16189514]; PHB1 [HPRD, Lit-BM-17, SPIKE; PMID 12628297, 16189514]; S100A10 [BioGRID, HINT, HPRD, IntAct, Lit-BM-17, SPIKE; PMID 21372205, 18065419, 23275167, 24457100, 33961781, 9886297, 12660155, 2148288, 8898866, 30021884, 14599294, 18434302, 23415230, 26186194, 16189514]; S100A4 [HINT, HPRD; PMID 28669632, 15788416]; S100A6 [HPRD, SPIKE; PMID 1999197, 16189514]; WFDC2 [HINT, IntAct; PMID 25362534, 31210752]

Intercellular roles and location: adhesion, cell adhesion, cell surface, cell surface ligand, ecm, extracellular, intracellular, ligand, plasma membrane, receptor, secreted
NetPath pathways: Epidermal growth factor receptor (EGFR); Gastrin; T Cell Receptor (TCR)